RHEA:75823: (5S)-hydroxy-(6E,8Z)-octadecadienoate + reduced [NADH--hemoprotein reductase] + O2 = 5-oxo-(6E,8Z)-octadecadienoate + oxidized [NADH--hemoprotein reductase] + 2 H2O + H(+)

Left side:
- (5S)-hydroxy-(6E,8Z)-octadecadienoate [(5S)-HODE(1−)]: CHEBI:194458; formula C18H31O3, charge -1; SMILES CCCCCCCCC/C=C\C=C\[C@@H](O)CCCC(=O)[O-]
- reduced [NADH--hemoprotein reductase]: GENERIC:14893; reactive part FADH2 (CHEBI:58307)
- O2 [dioxygen]: CHEBI:15379; formula O2, charge 0; SMILES O=O
Right side:
- 5-oxo-(6E,8Z)-octadecadienoate [5-oxo-ODE(1−)]: CHEBI:194452; formula C18H29O3, charge -1; SMILES CCCCCCCCC/C=C\C=C\C(=O)CCCC(=O)[O-]
- oxidized [NADH--hemoprotein reductase]: GENERIC:14894; reactive part FAD (CHEBI:57692)
- H(+) [hydron]: CHEBI:15378; formula H, charge 1; SMILES [H+]
- 2 x H2O [water]: CHEBI:15377; formula H2O, charge 0; SMILES O
Reaction SMILES (left to right): CCCCCCCCC/C=C\C=C\[C@@H](O)CCCC(=O)[O-].CC1=CC2=C(C=C1C)N(C[C@H](O)[C@H](O)[C@H](O)COP(=O)([O-])OP(=O)([O-])OC[C@H]1O[C@@H](N3C=NC4=C3N=CN=C4N)[C@H](O)[C@@H]1O)C1=C(N2)C(=O)NC(=O)N1.O=O>>CCCCCCCCC/C=C\C=C\C(=O)CCCC(=O)[O-].CC1=CC2=C(C=C1C)N(C[C@H](O)[C@H](O)[C@H](O)COP(=O)([O-])OP(=O)([O-])OC[C@H]1O[C@@H](N3C=NC4=C3N=CN=C4N)[C@H](O)[C@@H]1O)C1=NC(=O)[N-]C(=O)C1=N2.[H]O[H].[H]O[H].[H+]
Status: approved, chemically balanced.

Literature: PMID:18287092
